Organism: Escherichia coli K-12 MG1655
EC: 2.6.1.88
Location: Cytoplasm
General function: Amino acid transport and metabolism
Specific function: Shows aminotransferase activity with methionine and histidine as substrates, and to a lesser extent also with phenylalanine

Reactions:
L-Methionine + a 2-oxo acid => 2-Oxo-4-methylthiobutanoic acid + an L-amino acid

Metabolites:
2-Oxo-4-methylthiobutanoic acid; L-Methionine

Gene Ontology:
Function: binding; catalytic activity; cofactor binding; pyridoxal phosphate binding; transferase activity; transferase activity, transferring nitrogenous groups
Process: biosynthetic process; metabolic process

References:
PMID 9278503, PMID 15280032, PMID 16738553, PMID 8905232

Protein: Aminotransferase ybdL (ybdL, b0600, UniProt P77806)